Organism: Homo sapiens

Regulation collected from pathway and interaction resources:
- Binding partners, no direction known: CDH1 [Lit-BM-17, SPIKE; PMID 16212417, 17145710]; YWHAQ [DOMINO, HPRD, SPIKE; PMID 15324660]

Intercellular roles and location: ecm, intracellular

Target: KRT9
Identifier: P35527
Protein name: Keratin, type I cytoskeletal 9